JAK2 (Janus kinase 2)
Homo sapiens, iPTMnet

Substrates (phosphorylation sites) (27):
- PDK1 (pyruvate dehydrogenase kinase 1): Y243 (neXtProt); Y243 (UniProt); PMID 22195962
- STAT5B (signal transducer and activator of transcription 5B): Y699 (neXtProt); PMID 12456798
- RAF1 (Raf-1 proto-oncogene, serine/threonine kinase): Y340 (HPRD); Y341 (HPRD); PMID 11134016, 8876196, 9689060, 10205168
- STAT5A (signal transducer and activator of transcription 5A): Y694 (HPRD); Y694 (UniProt); PMID 11413148, 16497976, 17016520, 17389395, 7925280, 8617237, 12529425
- PAK1 (p21 (RAC1) activated kinase 1): Y153 (neXtProt); Y201 (neXtProt); Y285 (neXtProt); Y153 (RLIMS-P); Y201 (RLIMS-P); Y285 (RLIMS-P); Y153 (UniProt); Y201 (UniProt); Y285 (UniProt); PMID 17726028, 25466889
- STAT3 (signal transducer and activator of transcription 3): Y705 (HPRD); Y704 (HPRD); Y705 (SIGNOR); PMID 10918587, 11294897, 11350938, 11940572, 12244095, 12576423, 12626508, 14551213, 16497976, 17016520, 17389395, 19901323 and 2 more
- CTLA4 (cytotoxic T-lymphocyte associated protein 4): Y201 (HPRD); Y201 (SIGNOR); Y201 (UniProt); PMID 10842319
- STAP2 (signal transducing adaptor family member 2): Y250 (HPRD); Y310 (HPRD); Y22 (neXtProt); Y310 (neXtProt); Y322 (neXtProt); PMID 12540842
- HLTF (helicase like transcription factor): Y195 (UniProt); PMID 21457752
- H3-3A (H3.3 histone A): Y42 (neXtProt); PMID 19783980
- CDKN1B (cyclin dependent kinase inhibitor 1B): Y88 (neXtProt); Y88 (UniProt); PMID 21423214, 16195327
- JAK2 (Janus kinase 2): Y1007 (HPRD); Y1008 (HPRD); Y201 (HPRD); Y206 (HPRD); Y221 (HPRD); Y570 (HPRD); Y813 (HPRD); S523 (SIGNOR); Y221 (SIGNOR); Y317 (SIGNOR); Y570 (SIGNOR); Y637 (SIGNOR); Y813 (SIGNOR); Y868 (SIGNOR); Y966 (SIGNOR); Y972 (SIGNOR); Y1007 (UniProt); Y1008 (UniProt); PMID 11593427, 15143187, 9111318, 11818507, 17027227, 7889566, 15143188, 17389395, 18491316, 15121872, 21841788, 19364823 and 2 more
- ATOH1 (atonal bHLH transcription factor 1): Y80 (SIGNOR); PMID 29168692
- CCR2 (C-C motif chemokine receptor 2): Y139 (SIGNOR); Y139 (UniProt); PMID 9670957
- LEPR (leptin receptor): Y1141 (SIGNOR); Y986 (SIGNOR); PMID 11018044
- EPOR (erythropoietin receptor): Y368 (HPRD); Y426 (HPRD); Y454 (HPRD); Y456 (HPRD); Y468 (HPRD); Y485 (HPRD); Y489 (HPRD); Y504 (HPRD); PMID 12441334
- GAB2 (GRB2 associated binding protein 2): Y643 (neXtProt); Y643 (SIGNOR); PMID 18644434
- EZH2 (enhancer of zeste 2 polycomb repressive complex 2 subunit): Y641 (SIGNOR); PMID 24469040
- MAP3K5 (mitogen-activated protein kinase kinase kinase 5): Y718 (neXtProt); Y718 (SIGNOR); PMID 19287004
- ARHGEF1 (Rho guanine nucleotide exchange factor 1): Y738 (neXtProt); Y738 (SIGNOR); Y738 (UniProt); PMID 20098430
- PRMT5 (protein arginine methyltransferase 5): Y297 (SIGNOR); PMID 21316606
- TEC (tec protein tyrosine kinase): Y519 (neXtProt); Y519 (UniProt); PMID 9473212, 19690332
- EGFR (epidermal growth factor receptor): Y1069 (HPRD); Y1092 (neXtProt); PMID 10635327, 16799092, 17016520, 17389395, 18669648, 18691976, 9363897
- STAT4 (signal transducer and activator of transcription 4): Y693 (SIGNOR); PMID 16324152
- STAT1 (signal transducer and activator of transcription 1): Y701 (HPRD); Y701 (SIGNOR); Y701 (UniProt); PMID 10918587, 11152457, 11294897, 11839738, 12637327, 12817007, 15322115, 7543024, 7657660, 7690989, 17561467
- SIRPA (signal regulatory protein alpha): Y496 (HPRD); PMID 10842184, 17016520, 17389395
- GTF2I (general transcription factor IIi): Y248 (HPRD); Y248 (neXtProt); PMID 11313464, 11373296, 11934902, 9012831, 9837922
